Left side:
- (2S)-2-[5-amino-1-(beta-D-ribosyl)imidazole-4-carboxamido]succinate [SAICAr(2−)] (inside): CHEBI:167466; formula C13H16N4O9, charge -2; SMILES Nc1c(C(=O)N[C@@H](CC(=O)[O-])C(=O)[O-])ncn1[C@@H]1O[C@H](CO)[C@@H](O)[C@H]1O
- ATP [ATP(4−)]: CHEBI:30616; formula C10H12N5O13P3, charge -4; SMILES Nc1ncnc2c1ncn2[C@@H]1O[C@H](COP(=O)([O-])OP(=O)([O-])OP(=O)([O-])[O-])[C@@H](O)[C@H]1O
- H2O [water]: CHEBI:15377; formula H2O, charge 0; SMILES O
Right side:
- (2S)-2-[5-amino-1-(beta-D-ribosyl)imidazole-4-carboxamido]succinate [SAICAr(2−)] (outside): CHEBI:167466; formula C13H16N4O9, charge -2; SMILES Nc1c(C(=O)N[C@@H](CC(=O)[O-])C(=O)[O-])ncn1[C@@H]1O[C@H](CO)[C@@H](O)[C@H]1O
- ADP [ADP(3−)]: CHEBI:456216; formula C10H12N5O10P2, charge -3; SMILES Nc1ncnc2c1ncn2[C@@H]1O[C@H](COP(=O)([O-])OP(=O)([O-])[O-])[C@@H](O)[C@H]1O
- phosphate [hydrogenphosphate]: CHEBI:43474; formula HO4P, charge -2; SMILES O=P([O-])([O-])O
- H(+) [hydron]: CHEBI:15378; formula H, charge 1; SMILES [H+]
Reaction SMILES (left to right): NC1=C(C(=O)N[C@@H](CC(=O)[O-])C(=O)[O-])N=CN1[C@@H]1O[C@H](CO)[C@@H](O)[C@H]1O.NC1=NC=NC2=C1N=CN2[C@@H]1O[C@H](COP(=O)([O-])OP(=O)([O-])OP(=O)([O-])[O-])[C@@H](O)[C@H]1O.[H]O[H]>>NC1=C(C(=O)N[C@@H](CC(=O)[O-])C(=O)[O-])N=CN1[C@@H]1O[C@H](CO)[C@@H](O)[C@H]1O.NC1=NC=NC2=C1N=CN2[C@@H]1O[C@H](COP(=O)([O-])OP(=O)([O-])[O-])[C@@H](O)[C@H]1O.O=P([O-])([O-])O.[H+]
Status: approved, transport across a membrane, chemically balanced.

Enzymes curated in Swiss-Prot (3 proteins, 3 organisms):
- Homo sapiens (Human): ABCC5, ATP-binding cassette sub-family C member 5 (O15440; physiological direction left-to-right; experimental; PMID:26515061)
- Mus musculus (Mouse): Abcc5, ATP-binding cassette sub-family C member 5 (Q9R1X5; physiological direction left-to-right; by similarity)
- Rattus norvegicus (Rat): Abcc5, ATP-binding cassette sub-family C member 5 (Q9QYM0; physiological direction left-to-right; by similarity)

Literature: PMID:26515061

These participants make up RHEA:66752: (2S)-2-[5-amino-1-(beta-D-ribosyl)imidazole-4-carboxamido]succinate(in) + ATP + H2O = (2S)-2-[5-amino-1-(beta-D-ribosyl)imidazole-4-carboxamido]succinate(out) + ADP + phosphate + H(+)
